A human disease entry

[Genes]
  PITX1 (paired like homeodomain 1)

Name of this disease: Congenital clubfoot
KEGG disease H00903
Also called: Congenital talipes equinovarus
Category: Congenital malformation

Congenital clubfoot is an idiopathic deformity of the lower limb that consists of malalignment of the bones and joints of the foot and ankle. It is defined as a fixation of the foot in a hand-like orientation. The calcaneus, navicular and cuboid bones are medially rotated in relation to talus. PITX1 haploinsufficiency accounts for the disease by causing developmental field defect during embryogenesis.

[Classification]
  Human diseases in ICD-11 classification > 20 Developmental anomalies > Structural developmental anomalies primarily affecting one body system > Structural developmental anomalies of the skeleton > LB98  Congenital deformities of feet

[Cross-references]
  ICD-11: LB98.00
  MeSH: D003025
  OMIM: 119800

[References]
  Alvarado DM et al. Pitx1 haploinsufficiency causes clubfoot in humans and a clubfoot-like phenotype in mice. Hum Mol Genet 20:3943-52 (2011) doi:10.1093/hmg/ddr313
  Dobbs MB and Gurnett CA. Genetics of clubfoot. J Pediatr Orthop B 21:7-9 (2012) doi:10.1097/BPB.0b013e328349927c
  Dietz F. The genetics of idiopathic clubfoot. Clin Orthop Relat Res 39-48 (2002) doi:10.1097/00003086-200208000-00007
  Miedzybrodzka Z. Congenital talipes equinovarus (clubfoot): a disorder of the foot but not the hand. J Anat 202:37-42 (2003) doi:10.1046/j.1469-7580.2003.00147.x
